Cytochromes-B-Reduced (cpd26781) in ModelSEED biochemistry

formula C34H30FeN4O4R, charge -2; SMILES [*][Fe-2]123[n]4c5c(C)c(C=C)c4C=C4C(C)=C(C=C)C(=[N+]41)C=c1c(C)c(CCC(=O)[O-])c([n]12)=CC1=[N+]3C(=C5)C(C)=C1CCC(=O)[O-]

Synonyms: a reduced b-type cytochrome; a reduced cytochrome b

MetaCyc Cytochromes-B-Reduced

Formed in:
- Cytochromes-B + Red-Menaquinol-8-Oxidoreductases <=> Cytochromes-B-Reduced + Ox-Menaquinone-8-Oxidoreductases (rxn20186)
- Cytochromes-B + Red-Ubiquinol-8-Oxidoreductases <=> Cytochromes-B-Reduced + Ox-Ubiquinone-8-Oxidoreductases (rxn27402)
- Cytochromes-B + Red-Demethylmenaquinol-Oxidoreductases <=> Cytochromes-B-Reduced + Ox-Demethylmenaquinone-Oxidoreductases (rxn27831)
Consumed in:
- Acceptor + Cytochromes-B-Reduced <=> Cytochromes-B + Donor-H2 (rxn19352)
- Cytochromes-B-Reduced <=> Reduced-Cytochromes-o (rxn19353)
- Cytochromes-B-Reduced + Cytochromes-D <=> Cytochromes-B + Cytochromes-D-Reduced (rxn19355)
- Cytochromes-B-Reduced + Cytochromes-D-Oxidized <=> Cytochromes-D-Reduced + FERRICYTOCHROME-B5 (rxn43169)
- O2 + CELLULOSE + Cytochromes-B-Reduced <=> H2O + Cellodextrins + FERRICYTOCHROME-B5 + 4-Dehydro-Cellulose (rxn43461, EC 1.14.99.56)
- O2 + CELLULOSE + Cytochromes-B-Reduced <=> H2O + Cellodextrins + FERRICYTOCHROME-B5 + Cellulose-D-glucono-1-5-lactone (rxn47915, EC 1.14.99.54)